A drug

Properties:
* Formula: C9H13NO2. HCl
* Exact mass: 203.0713
* Mol weight: 203.66

Efficacy:
* Antihypotensive, Midriatic, Vasoconstrictor, alpha1-Adrenergic receptor agonist

Targets:
* ADRA1

Pathways of the targets:
* Calcium signaling pathway (hsa04020)
* Neuroactive ligand-receptor interaction (hsa04080)
* Adrenergic signaling in cardiomyocytes (hsa04261)
* Vascular smooth muscle contraction (hsa04270)

Class:
* Cardiovascular agent
* DG01703  Cardiotonic
* DG01702  Phenethylamine cardiotonic
* DG01456  Adrenergic receptor agonist
* DG01450  alpha-Adrenergic receptor agonist
* DG01448  alpha1-Adrenergic receptor agonist

This drug is Phenylephrine hydrochloride (JP18/USP).
KEGG drug D00511
Also called: Neo-synephrine (TN)

Products:
* PHENYLEPHRINE HYDROCHLORIDE (Amneal Pharmaceuticals LLC), PHENYLEPHRINE HYDROCHLORIDE (Amneal Pharmaceuticals LLC), PHENYLEPHRINE HYDROCHLORIDE (Armas Pharmaceuticals), PHENYLEPHRINE HYDROCHLORIDE (BE Pharmaceuticals), PHENYLEPHRINE HYDROCHLORIDE (Bausch & Lomb Americas), PHENYLEPHRINE HYDROCHLORIDE (Camber Pharmaceuticals), PHENYLEPHRINE HYDROCHLORIDE (Caplin Steriles Limited), PHENYLEPHRINE HYDROCHLORIDE (Caplin Steriles Limited), PHENYLEPHRINE HYDROCHLORIDE (Cardinal Health 107), PHENYLEPHRINE HYDROCHLORIDE (Dr.Reddy's Laboratories Inc.,), PHENYLEPHRINE HYDROCHLORIDE (Eugia US LLC), PHENYLEPHRINE HYDROCHLORIDE (Eugia US LLC), PHENYLEPHRINE HYDROCHLORIDE (Fresenius Kabi USA), PHENYLEPHRINE HYDROCHLORIDE (Fresenius Kabi USA), PHENYLEPHRINE HYDROCHLORIDE (Fresenius Kabi USA), PHENYLEPHRINE HYDROCHLORIDE (Gland Pharma Limited), PHENYLEPHRINE HYDROCHLORIDE (Gland Pharma Limited), PHENYLEPHRINE HYDROCHLORIDE (HF Acquisition Co LLC), PHENYLEPHRINE HYDROCHLORIDE (Hainan Poly Pharm.), PHENYLEPHRINE HYDROCHLORIDE (Henry Schein), PHENYLEPHRINE HYDROCHLORIDE (Heritage Pharmaceuticals Inc. d/b/a Avet Pharmaceuticals), PHENYLEPHRINE HYDROCHLORIDE (Leading Pharma), PHENYLEPHRINE HYDROCHLORIDE (Lifestar Pharma LLC), PHENYLEPHRINE HYDROCHLORIDE (Lifestar Pharma LLC), PHENYLEPHRINE HYDROCHLORIDE (Lifestar Pharma LLC), PHENYLEPHRINE HYDROCHLORIDE (Medical Purchasing Solutions), PHENYLEPHRINE HYDROCHLORIDE (Medical Purchasing Solutions), PHENYLEPHRINE HYDROCHLORIDE (Medical Purchasing Solutions), PHENYLEPHRINE HYDROCHLORIDE (Medical Purchasing Solutions), PHENYLEPHRINE HYDROCHLORIDE (Medical Purchasing Solutions), PHENYLEPHRINE HYDROCHLORIDE (Medical Purchasing Solutions), PHENYLEPHRINE HYDROCHLORIDE (Medical Purhasing Solutions), PHENYLEPHRINE HYDROCHLORIDE (Meitheal Pharmaceuticals), PHENYLEPHRINE HYDROCHLORIDE (Meitheal Pharmaceuticals), PHENYLEPHRINE HYDROCHLORIDE (Method Pharmaceuticals), PHENYLEPHRINE HYDROCHLORIDE (NorthStar RxLLC), PHENYLEPHRINE HYDROCHLORIDE (NorthStar RxLLC), PHENYLEPHRINE HYDROCHLORIDE (Novadoz Pharmaceuticals LLC), PHENYLEPHRINE HYDROCHLORIDE (Par Health USA), PHENYLEPHRINE HYDROCHLORIDE (ProPharma Distribution), PHENYLEPHRINE HYDROCHLORIDE (Provepharm), PHENYLEPHRINE HYDROCHLORIDE (SOLA Pharmaceuticals), PHENYLEPHRINE HYDROCHLORIDE (Sagent Pharmaceuticals), PHENYLEPHRINE HYDROCHLORIDE (Sandoz), PHENYLEPHRINE HYDROCHLORIDE (Sandoz), PHENYLEPHRINE HYDROCHLORIDE (Somerset Therapeutics), PHENYLEPHRINE HYDROCHLORIDE (Somerset Therapeutics), PHENYLEPHRINE HYDROCHLORIDE (Somerset Therapeutics), PHENYLEPHRINE HYDROCHLORIDE (Xellia Pharmaceuticals USA LLC)

Classification:
* Anatomical Therapeutic Chemical (ATC) classification > C CARDIOVASCULAR SYSTEM > C01 CARDIAC THERAPY > C01C CARDIAC STIMULANTS EXCL. CARDIAC GLYCOSIDES > C01CA Adrenergic and dopaminergic agents > C01CA06 Phenylephrine
* Anatomical Therapeutic Chemical (ATC) classification > C CARDIOVASCULAR SYSTEM > C05 VASOPROTECTIVES > C05A AGENTS FOR TREATMENT OF HEMORRHOIDS AND ANAL FISSURES FOR TOPICAL USE > C05AX Other agents for treatment of hemorrhoids and anal fissures for topical use > C05AX06 Phenylephrine
* Anatomical Therapeutic Chemical (ATC) classification > R RESPIRATORY SYSTEM > R01 NASAL PREPARATIONS > R01A DECONGESTANTS AND OTHER NASAL PREPARATIONS FOR TOPICAL USE > R01AA Sympathomimetics, plain > R01AA04 Phenylephrine
* Anatomical Therapeutic Chemical (ATC) classification > R RESPIRATORY SYSTEM > R01 NASAL PREPARATIONS > R01A DECONGESTANTS AND OTHER NASAL PREPARATIONS FOR TOPICAL USE > R01AB Sympathomimetics, combinations excl. corticosteroids > R01AB01 Phenylephrine
* Anatomical Therapeutic Chemical (ATC) classification > R RESPIRATORY SYSTEM > R01 NASAL PREPARATIONS > R01B NASAL DECONGESTANTS FOR SYSTEMIC USE > R01BA Sympathomimetics > R01BA03 Phenylephrine
* Anatomical Therapeutic Chemical (ATC) classification > S SENSORY ORGANS > S01 OPHTHALMOLOGICALS > S01F MYDRIATICS AND CYCLOPLEGICS > S01FB Sympathomimetics excl. antiglaucoma preparations > S01FB01 Phenylephrine
* Anatomical Therapeutic Chemical (ATC) classification > S SENSORY ORGANS > S01 OPHTHALMOLOGICALS > S01G DECONGESTANTS AND ANTIALLERGICS > S01GA Sympathomimetics used as decongestants > S01GA05 Phenylephrine
* USP drug classification > Cardiovascular Agents > Alpha-adrenergic Agonists > Phenylephrine
* USP drug classification > Ophthalmic Agents > Ophthalmic Agents, Other > Phenylephrine
* Therapeutic category of drugs in Japan > 1  Agents affecting nervous system and sensory organs > 13  Agents affecting sensory organs > 131  Ophthalmic agents > 1311  Mydriatic agents
* Therapeutic category of drugs in Japan > 2  Agents affecting individual organs > 21  Cardiovascular agents > 216  Vasoconstrictors > 2160  Vasoconstrictors
* Risk category of Japanese OTC drugs > Second-class OTC drugs > Inorganic and organic chemicals > Phenylephrine
* Drug groups > Cardiovascular agent > DG01703  Cardiotonic > DG01702  Phenethylamine cardiotonic > DG00215  Phenylephrine
* Drug groups > Cardiovascular agent > DG01456  Adrenergic receptor agonist > DG01450  alpha-Adrenergic receptor agonist > DG01448  alpha1-Adrenergic receptor agonist > DG00215  Phenylephrine
* Target-based classification of drugs > G Protein-coupled receptors > Rhodopsin family > Adrenaline > ADRA1
* Drugs listed in the Japanese Pharmacopoeia > Chemicals
* Rx-to-OTC switch list in the USA [br08315.html]

Comment:
* Phenethylamine derivative
* Therapeutic category: 1311 2160
* ATC code: C01CA06 C05AX06 R01AA04 R01AB01 R01BA03 S01FB01 S01GA05
* Chemical structure group: DG00215
* Product (DG00215): D00511<JP/US>
* Product (mixture): D04081<JP> D10837<US> D11698<US> D11853<US> D12138<US>

Cross-references:
* CAS: 61-76-7
* PubChem: 7847577
* ChEBI: 8094
* LigandBox: D00511
* NIKKAJI: J98.894D
